A biochemical reaction

Equation:
5'-Triphospho-[mRNA] + H2O <=> 5'-Phospho-[mRNA] + Diphosphate

Compounds:
- H2O (C00001, H2O)
- Diphosphate (C00013, H4P2O7)
- 5'-Phospho-[mRNA] (C20863, C10H18O13P2R(R1)(C5H8O6PR)n)
- 5'-Triphospho-[mRNA] (C20864, C10H20O19P4R(R1)(C5H8O6PR)n)

Substrate-product pairs:
- 5'-Phospho-[mRNA] / 5'-Triphospho-[mRNA] (RC00002)

This reaction is 5'-triphospho-[mRNA] diphosphatase.
KEGG reaction R10816

Enzymes:
- (EC 3.6.1.-)

Orthologs:
- putative (di)nucleoside polyphosphate hydrolase (nudH, K08311): E. coli rppH

Comment:
- RNA pyrophosphohydrolase
